Candidate Homo sapiens genes, from OCR of the figure and alias matching: TH, KATNB1, F11R, TSTD1, FUT3, EIF2B5, RTRAF, ARL4C, ALPK1, GPT

Caption: Maps of the KEGG cometabolic pathway of proteins and lipids. (A) Sphingolipid signaling pathway; (B) Apoptosis; (C) Autophagy-animal; (D) FcγR-mediated phagocytosis
Paper: Integrated Proteomics and Lipidomics Analysis of Hippocampus
to Reveal the Metabolic Landscape of Epilepsy. Yinyu Chen, et al. ACS Omega. 2025 Mar 11;10(9). PMC11904687, F10
Pathway figure: Maps of the KEGG cometabolic pathway of proteins and lipids
